Organism: Rattus norvegicus

Receptors in cell-cell communication lists:
- Nrxn1 (Neurexin-1): listed by ConnectomeDB2025; PMID 22262843
- Nrxn2 (Neurexin-2): listed by ConnectomeDB2025; PMID 22262843
- Nrxn3 (Neurexin-3): listed by ConnectomeDB2025; PMID 22262843
- Tenm2 (Teneurin-2): listed by ConnectomeDB2025; inferred from the human pair; PMID 21724987
- Tenm4: listed by ConnectomeDB2025; inferred from the human pair; PMID 24273166

Ligand: Adgrl1
Protein name: Adhesion G protein-coupled receptor L1